Triosephosphate isomerase (gene TPIA, UniProt Q8G6D5, HMDBP13311); also called TIM, TPI, Triose-phosphate isomerase

Organism: Bifidobacterium longum NCC2705
EC: 5.3.1.1
Specific function: Involved in the gluconeogenesis. Catalyzes stereospecifically the conversion of dihydroxyacetone phosphate (DHAP) to D-glyceraldehyde-3-phosphate (G3P).
Domains: TIM (PF00121)

Reactions
Glyceraldehyde 3-phosphate = Dihydroxyacetone phosphate (experimental data; R01015)

Pathways
Biosynthesis of amino acids (map01230); Biosynthesis of secondary metabolites (map01110); Carbon metabolism (map01200); Fructose and mannose metabolism (map00051); gluconeogenesis; glycolysis; Glycolysis / Gluconeogenesis (map00010); Inositol phosphate metabolism (map00562); Microbial metabolism in diverse environments (map01120)

Gene Ontology
Biological process: gluconeogenesis; glycolysis
Cellular component: cytoplasm
Molecular function: triose-phosphate isomerase activity

References
PMID 12381787